dopamine degradation (MetaCyc pathway; reactions matched in BKMS-react)

1. 2-(3,4-dihydroxyphenyl)-ethylamine + H2O + O2 = 3,4-dihydroxyphenylacetaldehyde + NH3 + H2O2
   enzyme:  (EC 1.4.3); primary-amine oxidase (EC 1.4.3.21) [Homo sapiens AOC2, AOC3, MAOA, MAOB; Mus musculus Aoc2, Aoc3, Maoa, Maob; Escherichia coli K-12 tynA; Arabidopsis thaliana At1g31672, AO1, CuAOalpha2, CuAOalpha3, CuAOgamma1, CuAOgamma2, CuAOzeta]; diamine oxidase (EC 1.4.3.22) [Homo sapiens AOC1; Mus musculus Aoc1]; monoamine oxidase (EC 1.4.3.4) [Homo sapiens MAOA, MAOB; Mus musculus Maoa, Maob]; aralkylamine dehydrogenase (azurin) (EC 1.4.9.2)
   note: natural substrates
   ids: KEGG R04300; MetaCyc RXN6666-4; SABIO-RK 4000; BRENDA BS259112
2. 3'-phosphoadenylylsulfate + dopamine = adenosine 3',5'-bisphosphate + dopamine sulfate
   enzyme: aryl sulfotransferase (EC 2.8.2.1) [Homo sapiens SULT1A1, SULT1A2, SULT1A3, SULT1A4, SULT1B1, SULT1C2, SULT1C3, SULT1C4; Mus musculus Sult1a1, Sult1b1, Sult1c2]; alcohol sulfotransferase (EC 2.8.2.2) [Homo sapiens SULT1C3, SULT2A1, SULT2B1; Mus musculus Sult2a1, Sult2a2, Sult2a6, Sult2b1]; amine sulfotransferase (EC 2.8.2.3) [Mus musculus Sult3a1]; estrone sulfotransferase (EC 2.8.2.4) [Homo sapiens SULT1E1; Mus musculus Sult1e1]
   note: natural substrates
   ids: MetaCyc RXN6666-9; SABIO-RK 7083; BRENDA BS360494
3. 3-hydroxytyramine + S-adenosyl-L-methionine = S-adenosyl-L-homocysteine + 3-methoxytyramine
   enzyme: catechol O-methyltransferase (EC 2.1.1.6) [Homo sapiens COMT, TOMT; Mus musculus Comt, Tomt]
   note: natural substrates
   ids: KEGG R04301; MetaCyc RXN6666-7; BRENDA BS408010
4. S-Adenosyl-L-methionine + 3,4-Dihydroxyphenylacetate <=> S-Adenosyl-L-homocysteine + Homovanillate
   enzyme: catechol O-methyltransferase (EC 2.1.1.6) [Homo sapiens COMT, TOMT; Mus musculus Comt, Tomt]
   note: natural substrates
   ids: KEGG R03304; MetaCyc RXN6666-6
5. 3,4-dihydroxyphenylacetaldehyde + NAD+ + H2O = 3,4-dihydroxyphenylacetate + NADH + H+
   enzyme: aryl-aldehyde dehydrogenase (EC 1.2.1.29); aldehyde dehydrogenase (NAD+) (EC 1.2.1.3) [Homo sapiens ALDH1A1, ALDH1B1, ALDH3A2, ALDH3B2, ALDH7A1, ALDH9A1, ALDH2; Mus musculus Aldh1a1, Aldh1a7, Aldh1b1, Aldh3a2, Aldh3b2, Aldh3b3, Aldh7a1, Aldh9a1, Aldh2; Saccharomyces cerevisiae S288C ALD2, ALD3, HFD1; Arabidopsis thaliana ALDH22A1, ALDH2B4, ALDH2B7, ALDH2C4, ALDH3F1, ALDH3H1, ALDH3I1, ALDH7B4; Bacillus subtilis subsp. subtilis str. 168 ywdH, aldX, dhaS, aldY]; phenylacetaldehyde dehydrogenase (EC 1.2.1.39) [Escherichia coli K-12 feaB]; 4-trimethylammoniobutyraldehyde dehydrogenase (EC 1.2.1.47) [Homo sapiens ALDH9A1; Mus musculus Aldh9a1; Arabidopsis thaliana ALDH10A8, ALDH10A9]; aldehyde dehydrogenase [NAD(P)+] (EC 1.2.1.5) [Homo sapiens ALDH3A1, ALDH3B1; Mus musculus Aldh3a1, Aldh3b1; Saccharomyces cerevisiae S288C ALD4]
   note: NADP+ (see R03302); natural substrates
   ids: KEGG R03300; MetaCyc RXN6666-5; SABIO-RK 3118; BRENDA BS231527
Gene names in square brackets are Swiss-Prot proteins with that EC number.